Histone deacetylase inhibition leads to Apoptosis
Key event relationship 1716, AOP-Wiki
Upstream event: Histone deacetylase inhibition
Downstream event: Apoptosis

Taxa (evidence): Homo sapiens (high), Mus musculus (high)
Life stages: Not Otherwise Specified (high)
Sex: Unspecific (high)

Part of:
- Histone deacetylase inhibition leading to testicular atrophy (AOP 212)

Description:
HDAC inhibition leads to cell death through the apoptotic pathways [Falkenberg and Johnstone, 2014]. The intrinsic apoptosis pathway requires BH3-only proteins, and BCL-2 protein overexpression inhibits apoptosis [Falkenberg and Johnstone, 2014]. Administration of methoxyacetic acid (MAA), an HDAC inhibitor, causes apoptosis with DNA ladder in male germ cells [Brinkworth et al., 1995]. MAA induces the apoptosis of spermatocytes at spermatogenic cycle stage IX-II [Brinkworth et al., 1995].

Biological plausibility:
HDAC inhibition in cancer results in apoptosis with the up-regulation of pro-apoptotic B cell lymphoma 2 (BCL-2) family genes and down-regulation of pro-survival BCL-2 genes [Falkenberg, 2014]. The antitumor effect of HDAC inhibition includes cell death and apoptosis [Falkenberg and Johnstone, 2014].

Empirical evidence:
- MAA-induced spermatocyte death is associated with histone acetylation increase [Wade et al., 2008].
- The HDAC inhibition induced apoptosis markers such as BAK overexpression and suppression of phosphorylated AKT [Henderson et al., 2016].
- The administration of MAA can cause apoptosis in the germ cells of adult male rats [Brinkworth et al., 1995].

Uncertainties and inconsistencies:
It is uncertain through which pathway the HDAC inhibition induces apoptosis.

Quantitative understanding:
MAA (5 mM) induced apoptosis in prostate cancer cell lines, LNCaP, C4-2B, PC-3, and DU-145, in which apoptotic nucleosomes were calculated as absorbance at 405 nm – absorbance at 490 nm [Parajuli et al., 2014].

Time scale:
MAA (5 mM) decreased protein expression of BIRC2 and activated caspases 7 and 3 within 72 hrs [Parajuli et al., 2014].

Taxonomic applicability:
・AR-42 inhibited proliferation of human pancreatic cancer cells (Homo sapiens) [Henderson et al., 2016].
・MAA induced apoptosis in human prostate cancer cell lines. The apoptosis and proliferation inhibition induced by MAA, an HDAC inhibitor, was measured in human prostate cancer cell lines (Homo sapiens) [Parajuli et al., 2014].
・SAHA or TSA, which are HDAC inhibitors, reduced cell viability in NHDFs (Homo sapiens) [Glaser et al., 2003].
・The proliferation of the HDAC-/- ES cells was inhibited compared to HDAC+/+ ES cells (Homo sapiens) [Zupkovitz et al., 2010].

References:
Brinkworth, M.H. et al. (1995), "Identification of male germ cells undergoing apoptosis in adult rats", J Reprod Fertil 105:25-33
Falkenberg, K.J. and Johnstone, R.W. (2014), "Histone deacetylases and their inhibitors in cancer, neurological disease and immune disorders", Nat Rev Drug Discov 13:673-691
Glaser, K.B. et al. (2003), "Gene expression profiling of multiple histone deacetylase (HDAC) inhibitors: defining a common gene set produced by HDAC inhibition in T24 and MDA carcinoma cell lines", Mol Cancer Ther 2:151-163
Henderson, S.E. et al. (2016), "Suppression of tumor growth and muscle wasting in a transgenic mouse model of pancreatic cancer by the novel histone deacetylase inhibitor AR-42", Neoplasia 18:765-774
Parajuli, K.R. et al. (2014), "Methoxyacetic acid suppresses prostate cancer cell growth by inducing growth arrest and apoptosis", Am J Clin Exp Urol 2:300-312
Wade, M.G. et al. (2008), "Methoxyacetic acid-induced spermatocyte death is associated with histone hyperacetylation in rats", Biol Reprod 78:822-831
Zupkovitz, G. et al. (2010), "The cyclin-dependent kinase inhibitor p21 is a crucial target for histone deacetylase 1 as a regulator of cellular proliferation", Mol Cell Biol 30:1171-1181